Caption: Schematic showing various pathways in which oxylipins are generated. The figure shows various polyunsaturated fatty acid substrates used to generate oxylipins. The figure also shows enzymes that oxidize the polyunsaturated fatty acid substrate to generate an oxylipin
Paper: Loss of calcium‐dependent phospholipase A2 contributes to multi‐omic changes in mouse denervated skeletal muscle. Agnieszka Czyżowska‐Froemling, et al. Physiol Rep. 2026 May;14(10). PMC13239658, F1
Pathway figure: Schematic showing various pathways in which oxylipins are generated
